hsa-miR-99a
Organism: Homo sapiens
Identifier: MIMAT0000097

Regulation collected from pathway and interaction resources:
- AR (Androgen receptor) represses transcription of hsa-miR-99a [TransmiR; PMID 23503464]
- ESR1 (Estrogen receptor) induces transcription of hsa-miR-99a [TransmiR; PMID 25388283]
- HOXA10 (Homeobox protein Hox-A10) induces transcription of hsa-miR-99a [TransmiR; PMID 24736844]